Organism: Homo sapiens

Receptors in cell-cell communication lists:
1. DLL1 (Delta-like protein 1): listed by Cellinker (via LIANA)
2. PTPRO (Receptor-type tyrosine-protein phosphatase O): listed by Cellinker (via LIANA)

Ligand: MUSK
Protein name: Muscle, skeletal receptor tyrosine-protein kinase